A drug

[Properties]
Formula: C9H12N2O4S
Exact mass: 244.0518
Mol weight: 244.27

[Efficacy]
Immunomodulator

The drug described above: Pidotimod (INN)
KEGG drug D07261
Also called: Pilimod (TN)

[Classification]
Anatomical Therapeutic Chemical (ATC) classification > L ANTINEOPLASTIC AND IMMUNOMODULATING AGENTS > L03 IMMUNOSTIMULANTS > L03A IMMUNOSTIMULANTS > L03AX Other immunostimulants > L03AX05 Pidotimod

[Comment]
ATC code: L03AX05

[Cross-references]
CAS: 121808-62-6
PubChem: 51091599
LigandBox: D07261
